isooctyl acrylate
Homo sapiens, Comparative Toxicogenomics Database, MeSH C071723

Isooctyl acrylate results in decreased activity of protein:
- DIO1, DIO2, DIO3 (PMID 30561685)
